Pathway: chitin degradation
Organism: Klebsiella pneumoniae subsp. pneumoniae (strain ATCC 700721 / MGH 78578)

Class: Glycan degradation

Member: Chitooligosaccharide deacetylase, gene chbG (KPN78578_12070), UniProt A6T7U7, EC 3.5.1.105
  N,N'-diacetylchitobiose + H2O = N-acetyl-beta-D-glucosaminyl-(1->4)-D-glucosamine + acetate [RHEA:27469]
  diacetylchitobiose-6'-phosphate + H2O = N'-monoacetylchitobiose-6'-phosphate + acetate [RHEA:35083]
  Cofactors: Mg(2+)
  Location: Cytoplasm
  Evidence for the pathway: by sequence model
